Equation: 2-(hydroxyimino)propanoate + acetone = acetone oxime + pyruvate
Participants:
- 2-(hydroxyimino)propanoate [pyruvate oxime]: CHEBI:57487; formula C3H4NO3, charge -1; SMILES CC(=NO)C(=O)[O-]
- acetone: CHEBI:15347; formula C3H6O, charge 0; SMILES CC(C)=O
- acetone oxime: CHEBI:15349; formula C3H7NO, charge 0; SMILES CC(C)=NO
- pyruvate: CHEBI:15361; formula C3H3O3, charge -1; SMILES CC(=O)C(=O)[O-]
Reaction SMILES (left to right): CC(=NO)C(=O)[O-].CC(C)=O>>CC(C)=NO.CC(=O)C(=O)[O-]
Status: approved, chemically balanced.

Literature: PMID:13107638, PMID:13397521

Enzyme classification: EC 2.6.3.1, oximinotransferase
Gene Ontology function: GO:0050206 oximinotransferase activity
Cross-references: MetaCyc OXIMINOTRANSFERASE-RXN; KEGG R03796
Rhea entry RHEA:11624.
